Leptin regulates fatty acid oxidation in muscle by activating AMPK
Adipose Tissue, Inter-Organ Communication, and the Path to Type 2 Diabetes: The 2016 Banting Medal for Scientific Achievement Lecture. Barbara B. Kahn. Diabetes. 2019 Jan;68(1):3-14. PMC6302542, F3

Leptin regulates fatty acid oxidation in muscle by activating AMPK. A: Leptin activates α2-AMPK in red skeletal muscle through two distinct mechanisms. Early activation of AMPK after intravenous leptin administration appears to be direct, whereas later activation depends on the hypothalamic–sympathetic nervous system axis. Leptin’s effect to activate AMPK is associated with suppression of acetyl-CoA carboxylase (ACC) activity and results in stimulation of fatty acid oxidation. Panel A reprinted from Minokoshi et al. (). B: Leptin inhibits α2-AMPK activity in the arcuate and paraventricular hypothalamus (PVH), and this is necessary to decrease food intake in response to leptin. Panel B reprinted from Minokoshi et al. (). C: Schematic of how white adipose tissue regulates whole-body metabolism. Through its endocrine actions—in this case, leptin—white adipose tissue can modulate AMPK signaling in other tissues. This is fundamental to maintaining energy supplies at the cellular level, and this pathway stimulates fatty acid oxidation in muscle. In addition, leptin secreted from white adipose tissue inhibits the AMPK pathway in the hypothalamus to regulate food intake and energy expenditure and ultimately body weight. Our early work with leptin and AMPK provided strong evidence that adipose-derived molecules could modulate fundamental cellular pathways that have regulatory effects on the whole body.

Text mining of the figure suggests these Homo sapiens genes: POMC, AGRP, NPY, MC4R
